thiamine-triphosphatase
EC 3.6.1.28
Class: Hydrolases > Acting on acid anhydrides > In phosphorus-containing anhydrides
Systematic name: thiamine-triphosphate phosphohydrolase

Reaction:
* thiamine triphosphate + H2O = thiamine diphosphate + phosphate

Reactions in KEGG:
* Thiamin triphosphate + H2O <=> Thiamin diphosphate + Orthophosphate (R00618)

Substrates:
* thiamine triphosphate; H2O

Products:
* thiamine diphosphate; phosphate

Pathways:
* Thiamine metabolism (map00730)
* Metabolic pathways (map01100)

Orthologs:
* thiamine-triphosphatase (THTPA, K05307): human THTPA

History:
* EC 3.6.1.28 created 1978

References:
* Hashitani Y and Cooper JR. The partial purification of thiamine triphosphatase from rat brain. J Biol Chem 247:2117-9 (1972) PMID:4335862
